A KEGG ortholog group

Pathways
- Cell adhesion molecules (map04514)
- IgSF CAM signaling (map04517)
- Tight junction (map04530)
- Leukocyte transendothelial migration (map04670)
- Epithelial cell signaling in Helicobacter pylori infection (map05120)

Functional classification
- KEGG Orthology (KO) > Brite Hierarchies > Protein families: signaling and cellular processes > Cell adhesion molecules
- KEGG Orthology (KO) > Brite Hierarchies > Protein families: signaling and cellular processes > CD molecules
- Cell adhesion molecules > Immunoglobulin superfamily > CTX family
- CD molecules > Proteins

Name of this ortholog: junctional adhesion molecule 1
KEGG ortholog K06089
Symbol: F11R, JAM1, CD321

Genes in model organisms
- Homo sapiens (human): F11R
- Mus musculus (house mouse): F11r
- Rattus norvegicus (rat): F11r
- Danio rerio (zebrafish): f11r.2, f11r.1

References
- Ozaki H et al. Cutting edge: combined treatment of TNF-alpha and IFN-gamma causes redistribution of junctional adhesion molecule in human endothelial cells. J Immunol 163:553-7 (1999)
